EG12235-MONOMER (cpd29238) in ModelSEED biochemistry

Consumed in:
- Arsenite + EG12235-MONOMER <=> CPLX0-7736 (rxn28722)
- Antimonite + EG12235-MONOMER <=> CPLX0-7739 (rxn28723)